MNXR137735: L-aspartate oxidase

Reaction: FADH2 + 3 H(+) + quinolinate + phosphate + 2 H2O = FAD + L-aspartate + dihydroxyacetone phosphate
Mass and charge balanced.

The same reaction in each source database:
- ModelSEED rxn13812 (L-aspartate oxidase; ASPO8): FAD + L-Aspartate + Glycerone-phosphate = 2 H2O + Phosphate + H+ + FADH2 + Quinolinate
